T-LGL Survival Network 2011 (SBML model, repository sybila/biodivine-boolean-models) (part 2 of 3)

Publication: PMID 22102804

The blood cancer T cell large granular lymphocyte (T-LGL) leukemia is a chronic disease characterized by a clonal proliferation of cytotoxic T cells. As no curative therapy is yet known for this disease, identification of potential therapeutic targets is of immense importance. In this paper, we perform a comprehensive dynamical and structural analysis of a network model of this disease. By employing a network reduction technique, we identify the stationary states (fixed points) of the system, representing normal and diseased (T-LGL) behavior, and analyze their precursor states (basins of attraction) using an asynchronous Boolean dynamic framework. This analysis identifies the T-LGL states of 54 components of the network, out of which 36 (67%) are corroborated by previous experimental evidence and the rest are novel predictions. We further test and validate one of these newly identified states experimentally. Specifically, we verify the prediction that the node SMAD is over-active in leukemic T-LGL by demonstrating the predominant phosphorylation of the SMAD family members Smad2 and Smad3. Our systematic perturbation analysis using dynamical and structural methods leads to the identification of 19 potential therapeutic targets, 68% of which are corroborated by experimental evidence. The novel therapeutic targets provide valuable guidance for wet-bench experiments. In addition, we successfully identify two new candidates for engineering long-lived T cells necessary for the delivery of virus and cancer vaccines. Overall, this study provides a bird's-eye-view of the avenues available for identification of therapeutic targets for similar diseases through perturbation of the underlying signal transduction network.

- Cytoskeleton_signaling: symbol S_34; in cytosol; initial 0; levels 0-1. Indication of the cellular activities
- Apoptosis: symbol S_35; in cytosol; initial 0; levels 0-1. Cell death
- ERK: symbol S_36; in cytosol; initial 0; levels 0-1. From the paper [1]: MAPK1 = mitogen-activated protein kinase 1 UniProt ID: P28482 Gene Name: MAPK1 Gene ID: 5594 MAPK3 = mitogen-activated protein kinase 3
- ZAP70: symbol S_38; in cytosol; initial 0; levels 0-1. zeta-chain (TCR) associated protein kinase 70kDa
- JAK: symbol S_39; in cytosol; initial 0; levels 0-1. Janus kinase 1 (a protein tyrosine kinase) UniProt AccessionID: P23458 Janus kinase 2 (a protein tyrosine kinase) UniProt AccessionI
- sFas: symbol S_40; in cytosol; initial 0; levels 0-1. Fas (TNF receptor superfamily, member 6)
- IL2: symbol S_41; in cytosol; initial 0; levels 0-1. Interleukin 2 [Homo sapiens (human)]
- BclxL: symbol S_43; in cytosol; initial 0; levels 0-1. Bcl-2-like protein 1 (BCL2L1) UniProt Accession ID: Q07817 B-cell CLL/lymphoma2 (BCL2) UniProt Accession ID: P10415
- PDGFR: symbol S_44; in cytosol; initial 0; levels 0-1. platelet-derived growth factor receptor, alpha polypeptide UniProt AccessionID: P09619
- RANTES: symbol S_45; in cytosol; initial 0; levels 0-1. CCL5 chemokine (C-C motif) ligand 5 RANTES Overexpression; elevation in patient sera 9 UniProt AccessionID: P13501 CCL3 chemokine (C-C motif) ligand 3 MIP-1-alp
- FasT: symbol S_46; in cytosol; initial 0; levels 0-1. transcript of Fas (TNF receptor superfamily, member 6)
- FLIP: symbol S_47; in cytosol; initial 0; levels 0-1. FLICE inhibitory protein/ CASP8 and FADD-like apoptosis regulator For more info:
- P27: symbol S_48; in cytosol; initial 0; levels 0-1. cyclin-dependent kinase inhibitor 2B (CDKN2B) UniProt Accession ID: P42772 cyclin-dependent kinase inhibitor 1A (CDKN1A) UniProt Accession ID: Q6FI05 cyclin-dependent kinase inhibitor 1B (CDKN1B) UniProt
- PLCG1: symbol S_49; in cytosol; initial 0; levels 0-1. Phospholipase C, gamma 1 UniProt Accession ID: Q4LE43
- FYN: symbol S_51; in cytosol; initial 0; levels 0-1. FYN oncogene related to SRC, FGR, YES
- IFNGT: symbol S_52; in cytosol; initial 0; levels 0-1. transcript of interferon, gamma
- IL2RAT: symbol S_54; in cytosol; initial 0; levels 0-1. transcript of interleukin 2 recoptor, alpha
- IAP: symbol S_55; in cytosol; initial 0; levels 0-1. baculoviral IAP repeat-containing 2 (BIRC2) UniProt Accession ID: Q13490 baculoviral IAP repeat-containing 3 (BIRC3) UniProt Accession ID: Q13489 baculoviral IAP repeat-containing 4 (BIRC4)
- IL2RB: symbol S_56; in cytosol; initial 0; levels 0-1. Formation of the interleukin 2 low affinity receptor complex with interleukin 2 receptor, beta, gamma, also response to interleukin 15 UniProt Accession ID: P14784
- TBET: symbol S_57; in cytosol; initial 0; levels 0-1. T-box expressed in T cells T-box 21 (TBX21) UniProt Accession ID: Q9UL17
- A20: symbol S_58; in cytosol; initial 0; levels 0-1. Tumor necrosis factor, alpha-induced protein 3 UniProt Accession ID: P21580
- GRB2: symbol S_59; in cytosol; initial 0; levels 0-1. Growth factor receptor-bound protein 2 UniProt ID: P62993 Gene Name: GRB2 Gene ID: 2885
- CREB: symbol S_60; in cytosol; initial 0; levels 0-1. cAMP responsive element binding protein 1 Cyclic AMP-responsive element-binding protein 1 UniProt ID: P16220 Gene Name: CREB1

Logical rules
- MEK: level 1 if S_19 = 1 and not (S_35 = 1); otherwise 0
   inputs: RAS (activates), Apoptosis (inhibits)
   RAS positively regulates Mek [1, 2].Apoptosis negatively regulates MEK.
- IL2RA: level 1 if S_41 = 1 and S_54 = 1 and not (S_2 = 1 or S_35 = 1); otherwise 0
   inputs: IL2RAT (activates), IL2RA (inhibits), IL2 (activates), Apoptosis (inhibits)
   IL2 with IL2RAT positively regulates IL2RA [1, 3, 4].  Apoptosis negatively regulates IL2RA.
- GPCR: level 1 if S_7 = 1 and not (S_35 = 1); otherwise 0
   inputs: Apoptosis (inhibits), S1P (activates)
   S1P positively regulates GPCR [1, 2, 3, 4, 5]. Apoptosis negatively regulates GPCR.
- NFAT: level 1 if S_24 = 1 and not (S_35 = 1); otherwise 0
   inputs: PI3K (activates), Apoptosis (inhibits)
   PI3K positively regulates NFAT [1, 2]Apoptosis negatively regulates NFAT.
- IFNG: level 1 if S_15 = 1 and S_52 = 1 and not (S_35 = 1 or S_12 = 1 or S_21 = 1) or S_37 = 1 and S_52 = 1 and not (S_35 = 1 or S_12 = 1 or S_21 = 1) or S_41 = 1 and S_52 = 1 and not (S_35 = 1 or S_12 = 1 or S_21 = 1); otherwise 0
   inputs: Stimuli (activates), SMAD (inhibits), IL2 (activates), Apoptosis (inhibits), IFNGT (activates), IL15 (activates), P2 (inhibits)
   IL15 positively regulates IFNG [1, 4]. IL2 positively regulates IFNG [1, 4].
- S1P: level 1 if S_29 = 1 and not (S_11 = 1 or S_35 = 1); otherwise 0
   inputs: Ceramide (inhibits), Apoptosis (inhibits), SPHK1 (activates)
   SPHK1 positively regulates S1P [1, 2, 3, 5]. Ceramide negatively regulates S1P [1, 4, 5]. Apoptosis negatively regulates S1P.
- CTLA4: level 1 if S_28 = 1 and not (S_35 = 1); otherwise 0
   inputs: Apoptosis (inhibits), TCR (activates)
   TCR positively regulates CTLA4. Apoptosis negatively regulates CTLA4 and is dominant to TCR. [1, 2, 3].
- Proliferation: level 1 if S_13 = 1 and not (S_48 = 1 or S_35 = 1); otherwise 0
   inputs: STAT3 (activates), Apoptosis (inhibits), P27 (inhibits)
   STAT3 positively regulates Proliferation [1, 3].P27 negatively regulates Proliferation [1, 2, 3]. Apoptosis negatively regulates Proliferation.
- GZMB: level 1 if S_57 = 1 and not (S_35 = 1) or S_60 = 1 and S_6 = 1 and not (S_35 = 1); otherwise 0
   inputs: CREB (activates), IFNG (activates), Apoptosis (inhibits), TBET (activates)
   CREB in conjunction with IFNG positively regulate GZMB [1, 3]. TBET positively regulates GZMB [1, 2, 3]. Apoptosis negatively regulates GZMB.
- Ceramide: level 1 if S_26 = 1 and not (S_35 = 1 or S_7 = 1); otherwise 0
   inputs: Apoptosis (inhibits), S1P (inhibits), Fas (activates)
   Fas positively regulates Ceramide [1, 3]. S1P negatively regulates Ceramide [1, 2, 3].Apoptosis negatively regulates Ceramide [1].
- P2: level 1 if S_12 = 1 and not (S_35 = 1 or S_53 = 1) or S_6 = 1 and not (S_35 = 1 or S_53 = 1); otherwise 0
   inputs: IFNG (activates), Apoptosis (inhibits), P2 (activates), Stimuli2 (inhibits)
   IFNG positively regulates P2 [1, 2]. P2 positively regulates P2 [1, 2]. Sti
- STAT3: level 1 if S_39 = 1 and not (S_35 = 1); otherwise 0
   inputs: Apoptosis (inhibits), JAK (activates)
   JAK positively regulates STAT3 [1, 2, 3, 4].Apoptosis negatively regulates STAT3.
- MCL1: level 1 if S_56 = 1 and S_13 = 1 and S_24 = 1 and S_22 = 1 and not (S_35 = 1 or S_32 = 1); otherwise 0
   inputs: IL2RB (activates), DISC (inhibits), STAT3 (activates), PI3K (activates), NFKB (activates), Apoptosis (inhibits)
   IL2RB, NFKB, PI3K, and STAT3 all in conjunction positively regulates MCL1 [1, 2, 3, 4, 5, 6, 7, 8, 9]. DISC negatively regulates MCL1 [9]. Apoptosis negatively regulates MCL1.
- IL2RBT: level 1 if S_36 = 1 and S_57 = 1 and not (S_35 = 1); otherwise 0
   inputs: ERK (activates), Apoptosis (inhibits), TBET (activates)
   ERK and TBET in conjunction activates IL2RBT [1, 2, 3, 4, 5].Apoptosis negatively regulates IL2RBT.
- TPL2: level 1 if S_24 = 1 and S_27 = 1 and not (S_35 = 1) or S_3 = 1 and not (S_35 = 1); otherwise 0
   inputs: PI3K (activates), TAX (activates), Apoptosis (inhibits), TNF (activates)
   TAX positively regulates Tpl2 [1, 4, 5]. PI3K in conjunction with TNF positively regulates Tpl2 [1, 2, 3, 5]. Apoptosis negatively regulates Tpl2.
- FasL: level 1 if S_5 = 1 and not (S_35 = 1) or S_13 = 1 and not (S_35 = 1) or S_22 = 1 and not (S_35 = 1) or S_36 = 1 and not (S_35 = 1); otherwise 0
   inputs: NFAT (activates), STAT3 (activates), ERK (activates), Apoptosis (inhibits), NFKB (activates)
   ERK positively regulates FASL [1, 4]. STAT3 positively regulates FASL [1, 4]. NFKB positively regulates FASL [1, 2, 4]. NFAT positively regulates FASL [1, 3, 4]. Apoptosis negatively regulates FASL.
- RAS: level 1 if S_49 = 1 and not (S_35 = 1 or S_33 = 1) or S_59 = 1 and not (S_35 = 1 or S_33 = 1); otherwise 0
   inputs: PLCG1 (activates), Apoptosis (inhibits), GRB2 (activates), GAP (inhibits)
   GRB2 positively regulates Ras [1, 3]. PLCG1 positively regulates Ras [1, 3].